An enzyme

Reaction:
  ectoine + 2-oxoglutarate + O2 = 5-hydroxyectoine + succinate + CO2

Reactions in KEGG:
  Ectoine + 2-Oxoglutarate + Oxygen <=> 5-Hydroxyectoine + Succinate + CO2 (R08050)

Substrates:
  ectoine; 2-oxoglutarate; O2

Products:
  5-hydroxyectoine; succinate; CO2

Pathways:
  Glycine, serine and threonine metabolism (map00260)
  Metabolic pathways (map01100)

The enzyme described above: ectoine hydroxylase
EC 1.14.11.55
Class: Oxidoreductases > Acting on paired donors, with incorporation or reduction of molecular oxygen > With 2-oxoglutarate as one donor, and incorporation of one atom of oxygen into each donor
Systematic name: ectoine,2-oxoglutarate:oxygen oxidoreductase (5-hydroxylating)
Also called: ectD (gene name); ectoine dioxygenase

Comment:
  Requires Fe2+ and ascorbate. The enzyme, found in bacteria, is specific for ectoine.

Orthologs:
  ectoine hydroxylase (ectD, K10674)

History:
  EC 1.14.11.55 created 2017

References:
  Bursy J et al. Osmotically induced synthesis of the compatible solute hydroxyectoine is mediated by an evolutionarily conserved ectoine hydroxylase. J Biol Chem 282:31147-55 (2007) PMID:17636255
  Bursy J et al. Synthesis and uptake of the compatible solutes ectoine and 5-hydroxyectoine by Streptomyces coelicolor A3(2) in response to salt and heat stresses. Appl Environ Microbiol 74:7286-96 (2008) PMID:18849444
  Reuter K et al. Synthesis of 5-hydroxyectoine from ectoine: crystal structure of the non-heme iron(II) and 2-oxoglutarate-dependent dioxygenase EctD. PLoS One 5:e10647 (2010) PMID:20498719
